# Lipophilin
Organism: Homo sapiens
Source: UniProt family, subfamily

Members (5):
SCGB1D1, SCGB1D2, SCGB1D4, SCGB2A1, SCGB2A2